Pathway: L-isoleucine biosynthesis
Organism: Variovorax paradoxus (strain S110)

Class: Amino-acid biosynthesis

Sub-pathway: L-isoleucine from 2-oxobutanoate
Step 2 of 4: Ketol-acid reductoisomerase (NADP(+)), gene ilvC (Vapar_2371), UniProt C5CYN9, EC 1.1.1.86
  (2R)-2,3-dihydroxy-3-methylbutanoate + NADP(+) = (2S)-2-acetolactate + NADPH + H(+) [RHEA:22068]
  (2R,3R)-2,3-dihydroxy-3-methylpentanoate + NADP(+) = (S)-2-ethyl-2-hydroxy-3-oxobutanoate + NADPH + H(+) [RHEA:13493]
  Cofactors: Mg(2+)
  Evidence for the pathway: by sequence model
